# TRAJ3
Organism: Homo sapiens
Identifier: A0A075B6Y3
Protein name: T cell receptor alpha joining 3

Regulation collected from pathway and interaction resources:
FOXP3 (Forkhead box protein P3) regulates transcription of TRAJ3 [HTRIdb; PMID 20554955]

Intercellular roles and location: plasma membrane, receptor